A human gene variant entry

Variations
mutations; OmimVar: 147470

Networks
GHRH-GH-IGF signaling (nt06324)

Diseases
Russell-Silver syndrome (H00711)

This variant is IGF2 mutation.
KEGG variant 3481v2, Homo sapiens
Type: Loss of function
Gene: IGF2  insulin-like growth factor 2 isoform 1 preproprotein

References
Abi Habib W et al. Genetic disruption of the oncogenic HMGA2-PLAG1-IGF2 pathway causes fetal growth restriction. Genet Med 20:250-258 (2018) PMID:28796236
